Cholesterol metabolism: reactions of human microbiome metabolites

Source: MiMeDB, the Microbial Metabolites Database

Reactions (main precursor => main product)
Acetyl-CoA => Acetoacetyl-CoA; enzyme: acetyl-CoA acetyltransferase 2; type: acetyl coenzyme a c-acetyltransferase; found in 1 microbe; source KEGG; VMH